Effect of D-Met supplementation on the milk protein synthesis pathway
D-Methionine and 2-hydroxy-4-methylthiobutanoic acid i alter beta-casein, proteins and metabolites linked in milk protein synthesis in bovine mammary epithelial cells. Seung-Woo Jeon, et al. J Anim Sci Technol. 2022 May;64(3):481-499. PMC9184702, F6

GAPDH, glyceraldehyde 3-phosphate dehydrogenase; PI3 kinases, phosphoinositide 3-kinases; mTOR, mammalian target of rapamycin; AMPK, AMP-activated protein kinase; S6K1, S6 kinase beta-1; D-Met, D-methionine.

Text mining of the figure suggests these Homo sapiens genes: GAPDH, PI3, MTOR, EIF4A2
